Thioguanine
Cricetulus griseus, Comparative Toxicogenomics Database, MeSH D013866

Interactions in context:
- [9,10-Dimethyl-1,2-benzanthracene results in increased mutagenesis of HPRT1 gene] which results in increased susceptibility to Thioguanine (PMID 6777686)
- [Benzo(a)pyrene results in increased mutagenesis of HPRT1 gene] which results in increased susceptibility to Thioguanine (PMID 6777686)
- [Captan results in increased mutagenesis of HPRT1 gene] which results in decreased susceptibility to Thioguanine (PMID 7274179)
- [folpet results in increased mutagenesis of HPRT1 gene] which results in decreased susceptibility to Thioguanine (PMID 7274179)
- HPRT1 gene mutant form results in decreased susceptibility to Thioguanine (PMID 21798277)
